EC 1.16.1.3: aquacobalamin reductase (BRENDA)
Reaction: 2 cob(II)alamin + NAD+ + 2 H2O = 2 aquacob(III)alamin + NADH + H+
Class: Oxidoreductases > Oxidizing metal ions > With NAD+ or NADP+ as acceptor
Synonyms: Aquacobalamin reductase, B12a reductase, EC 1.6.99.8, More, NADH-linked aquacobalamin reductase, NADH2:cob(III)alamin oxidoreductase, reductase, aquacobalamin, reductase, vitamin B12a, vitamin B12a reductase